28-O-acetylbetulin-3-ylglucopyranoside
Homo sapiens, Comparative Toxicogenomics Database, MeSH C000599179

28-O-acetylbetulin-3-ylglucopyranoside results in decreased phosphorylation of protein:
- AKT1, EIF4EBP1, RPS6 (PMID 22343715)

28-O-acetylbetulin-3-ylglucopyranoside results in increased activity of protein:
- CASP8, CASP9 (PMID 26772157)
- CASP3 (PMID 22343715)

28-O-acetylbetulin-3-ylglucopyranoside affects the localization of protein:
- CTSB, CTSZ (PMID 22343715)

28-O-acetylbetulin-3-ylglucopyranoside results in decreased expression of protein:
- BID (PMID 22343715)

28-O-acetylbetulin-3-ylglucopyranoside results in increased expression of protein:
- SQSTM1 (PMID 22343715)

Interactions in context:
- alpha-Tocopherol inhibits the reaction [28-O-acetylbetulin-3-ylglucopyranoside results in decreased phosphorylation of AKT1 protein] (PMID 22343715)
- ATG7 mutant form inhibits the reaction [28-O-acetylbetulin-3-ylglucopyranoside results in increased activity of CASP3 protein] (PMID 22343715)
- BECN1 mutant form inhibits the reaction [28-O-acetylbetulin-3-ylglucopyranoside results in increased activity of CASP3 protein] (PMID 22343715)
- CA 074 methyl ester inhibits the reaction [28-O-acetylbetulin-3-ylglucopyranoside results in decreased expression of BID protein] (PMID 22343715)
- CA 074 methyl ester affects the reaction [28-O-acetylbetulin-3-ylglucopyranoside results in increased activity of CASP3 protein] (PMID 22343715)
- alpha-Tocopherol inhibits the reaction [28-O-acetylbetulin-3-ylglucopyranoside results in decreased phosphorylation of RPS6 protein] (PMID 22343715)

Effects on cell and tissue processes:
- 28-O-acetylbetulin-3-ylglucopyranoside results in increased autophagy, in Brain, Astrocytes, Cell Line, Tumor (PMID 22343715)
- 28-O-acetylbetulin-3-ylglucopyranoside results in increased cell death, in Skin, Cell Line, Tumor (PMID 26772157)
- 28-O-acetylbetulin-3-ylglucopyranoside results in increased cell death, in Brain, Astrocytes, Cell Line, Tumor (PMID 22343715)
- alpha-Tocopherol inhibits the reaction [28-O-acetylbetulin-3-ylglucopyranoside results in increased cell death], in Brain, Astrocytes, Cell Line, Tumor (PMID 22343715)
- benzyloxycarbonyl-valyl-alanyl-aspartic acid analog inhibits the reaction [28-O-acetylbetulin-3-ylglucopyranoside results in increased cell death], in Brain, Astrocytes, Cell Line, Tumor (PMID 22343715)
- CA 074 methyl ester inhibits the reaction [28-O-acetylbetulin-3-ylglucopyranoside results in increased cell death], in Brain, Astrocytes, Cell Line, Tumor (PMID 22343715)
- CASP3 mutant form affects the reaction [28-O-acetylbetulin-3-ylglucopyranoside results in increased cell death], in Brain, Astrocytes, Cell Line, Tumor (PMID 22343715)
- 28-O-acetylbetulin-3-ylglucopyranoside results in decreased cell population proliferation, in Brain, Astrocytes, Cell Line, Tumor (PMID 22343715)
- ATG5 mutant form inhibits the reaction [28-O-acetylbetulin-3-ylglucopyranoside results in decreased cell population proliferation], in Brain, Astrocytes, Cell Line, Tumor (PMID 22343715)
- ATG7 mutant form inhibits the reaction [28-O-acetylbetulin-3-ylglucopyranoside results in decreased cell population proliferation], in Brain, Astrocytes, Cell Line, Tumor (PMID 22343715)
- BECN1 mutant form inhibits the reaction [28-O-acetylbetulin-3-ylglucopyranoside results in decreased cell population proliferation], in Brain, Astrocytes, Cell Line, Tumor (PMID 22343715)
- 28-O-acetylbetulin-3-ylglucopyranoside affects regulation of lysosomal membrane permeability, in Brain, Astrocytes, Cell Line, Tumor (PMID 22343715)
- alpha-Tocopherol inhibits the reaction [28-O-acetylbetulin-3-ylglucopyranoside affects regulation of lysosomal membrane permeability], in Brain, Astrocytes, Cell Line, Tumor (PMID 22343715)
- ATG7 mutant form inhibits the reaction [28-O-acetylbetulin-3-ylglucopyranoside affects regulation of lysosomal membrane permeability], in Brain, Astrocytes, Cell Line, Tumor (PMID 22343715)
- BECN1 mutant form inhibits the reaction [28-O-acetylbetulin-3-ylglucopyranoside affects regulation of lysosomal membrane permeability], in Brain, Astrocytes, Cell Line, Tumor (PMID 22343715)
- CA 074 methyl ester promotes the reaction [ATG7 mutant form inhibits the reaction [28-O-acetylbetulin-3-ylglucopyranoside affects regulation of lysosomal membrane permeability]], in Brain, Astrocytes, Cell Line, Tumor (PMID 22343715)
- 28-O-acetylbetulin-3-ylglucopyranoside affects regulation of mitochondrial membrane potential, in Brain, Astrocytes, Cell Line, Tumor (PMID 22343715)
- CA 074 methyl ester inhibits the reaction [28-O-acetylbetulin-3-ylglucopyranoside affects regulation of mitochondrial membrane potential], in Brain, Astrocytes, Cell Line, Tumor (PMID 22343715)
